# ATP5G1, ATP synthase, H+ transporting, mitochondrial Fo complex, subunit C1 (subunit 9) (Homo sapiens)

Lipid-related gene in the LIPID MAPS Proteome Database (LMP002825). Gene ID 516. UniProt P05496.

Synonyms: ATP5A; ATP5G
Map Location: 17q21.32
Summary: This gene encodes a subunit of mitochondrial ATP synthase. Mitochondrial ATP synthase catalyzes ATP synthesis, utilizing an electrochemical gradient of protons across the inner membrane during oxidative phosphorylation. ATP synthase is composed of two linked multi-subunit complexes: the soluble catalytic core, F1, and the membrane-spanning component, Fo, comprising the proton channel. The catalytic portion of mitochondrial ATP synthase consists of 5 different subunits (alpha, beta, gamma, delta, and epsilon) assembled with a stoichiometry of 3 alpha, 3 beta, and a single representative of the other 3. The proton channel seems to have nine subunits (a, b, c, d, e, f, g, F6 and 8). This gene is one of three genes that encode subunit c of the proton channel. Each of the three genes have distinct mitochondrial import sequences but encode the identical mature protein. Alternatively spliced transcript variants encoding the same protein have been identified. [provided by RefSeq, Jul 2008]
Function: Mitochondrial membrane ATP synthase (F(1)F(0) ATP synthase or Complex V) produces ATP from ADP in the presence of a proton gradient across the membrane which is generated by electron transport complexes of the respiratory chain. F-type ATPases consist of two structural domains, F(1) - containing the extramembraneous catalytic core and F(0) - containing the membrane proton channel, linked together by a central stalk and a peripheral stalk. During catalysis, ATP synthesis in the catalytic domain of F(1) is coupled via a rotary mechanism of the central stalk subunits to proton translocation. Part of the complex F(0) domain. A homomeric c-ring of probably 10 subunits is part of the complex rotary element.
Similarity: Belongs to the ATPase C chain family.
Subcellular Location: Mitochondrion membrane; Multi-pass membrane protein.
Subunit: F-type ATPases have 2 components, CF(1) - the catalytic core - and CF(0) - the membrane proton channel. CF(1) has five subunits: alpha(3), beta(3), gamma(1), delta(1), epsilon(1). CF(0) has three main subunits: a, b and c. Component of an ATP synthase complex composed of ATP5F1, ATP5G1, ATP5E, ATP5H, ATP5I, ATP5J, ATP5J2, MT-ATP6, MT-ATP8, ATP5A1, ATP5B, ATP5D, ATP5C1, ATP5O, ATP5L, USMG5 and MP68 (By similarity).
KEGG pathways: Alzheimer's disease; Huntington's disease; Parkinson's disease
Reactome pathways: Mitochondrial protein import
GO function: hydrogen ion transmembrane transporter activity (IEA); lipid binding (IEA); transporter activity (NAS)
GO process: ATP hydrolysis coupled proton transport (IEA); cellular metabolic process (TAS); mitochondrial ATP synthesis coupled proton transport (TAS); respiratory electron transport chain (TAS); small molecule metabolic process (TAS)
GO component: integral component of membrane (IEA); mitochondrial inner membrane (TAS); mitochondrial proton-transporting ATP synthase complex (ISS); mitochondrion (IDA); proton-transporting ATP synthase complex, coupling factor F(o) (IEA)
Domains: ATPase, F0 complex, subunit C; ATPase, F0 complex, subunit C, DCCD-binding site; V-ATPase proteolipid subunit C-like domain